Regulator: Elongator complex
Type: complex
Organism: Homo sapiens
Identifier: SIGNOR-C466
Members: ELP1, ELP6, ELP2, ELP5, ELP4, ELP3

Targets:
1. Elongator complex (complex) up-regulates the activity of TUBA1A by acetylation. PMID 19185337
2. Elongator complex (complex) up-regulates the activity of TUBA1B by acetylation. PMID 19185337
3. Elongator complex (complex) up-regulates the activity of TUBA1C by acetylation. PMID 19185337
4. Elongator complex (complex) up-regulates the activity of TUBA3C by acetylation. PMID 19185337
5. Elongator complex (complex) up-regulates the activity of TUBA3D by acetylation. PMID 19185337
6. Elongator complex (complex) up-regulates the activity of TUBA3E by acetylation. PMID 19185337
7. Elongator complex (complex) up-regulates the activity of TUBA4A by acetylation. PMID 19185337
8. Elongator complex (complex) up-regulates the activity of TUBA8 by acetylation. PMID 19185337
9. Elongator complex (complex) up-regulates the activity of RAB3IL1 by binding. PMID 15780940